Signaling pathway by which Beta-catenin may regulate intricate inflammatory responses in liver IRI
β-CATENIN REGULATES INNATE AND ADAPTIVE IMMUNITY IN MOUSE LIVER ISCHEMIA-REPERFUSION INJURY. Bibo Ke, et al. Hepatology. ;57(3):1203-1214. PMC3594407, F8

Schematic representation of signaling pathway by which β-catenin may regulate intricate inflammatory responses in liver IRI. See text for details.

Possible Homo sapiens genes, matched automatically to the figure's text: GSK3B, STAT3, PTEN, IRF3, LBR
